Organism: Homo sapiens
Source: PhosphoSitePlus regulatory sites

Modified sites with a known effect (3):
- Y596 phosphorylation: LNQGVRTyVDPFTYE | domain EphA2_TM | function: enzymatic activity, induced | PMID 21439481
- Y602 phosphorylation: TYVDPFTyEDPNQAV | domain EphA2_TM | function: molecular association, regulation; enzymatic activity, induced | process: carcinogenesis, inhibited; cell motility, inhibited | protein binding: Fyn (induced) | PMID 21439481; 36181793; 8622893
- Y779 phosphorylation: EDDPEAAyTTRGGKI | domain PK_Tyr_Ser-Thr | function: enzymatic activity, induced | PMID 21439481

Protein: EPHA4 (EPH receptor A4)
Protein type: EC 2.7.10.1; KINASE; Kinase, protein; Membrane protein, integral; Protein kinase, TK; Protein kinase, tyrosine (receptor)
UniProt: P54764
